MNXR164811: cycloeucalenol cycloisomerase

Reaction: 4alpha,14alpha-dimethyl-cholesta-8-enol = 31-norcycloartanol
Mass and charge balanced.
EC numbers: 5.5.1.9 (cycloeucalenol cycloisomerase)

The same reaction in each source database:
- MetaCyc RXN-20436: 31-norcycloartanol => 4alpha,14alpha-dimethyl-cholesta-8-enol
